Reaction: acetyl-CoA + glutaryl-CoA = 3-oxo-6-carboxyhexanoyl-CoA + CoA
Mass and charge balanced.
Compounds:
- acetyl-CoA (MNXM1104266; chebi:57288), C23H34N7O17P3S, charge -4, SMILES CC(=O)SCCNC(=O)CCNC(=O)[C@H](O)C(C)(C)COP(=O)([O-])OP(=O)([O-])OC[C@H]1O[C@@H](N2C=NC3=C2N=CN=C3N)[C@H](O)[C@@H]1OP(=O)([O-])[O-]
- glutaryl-CoA (MNXM1104451; chebi:57378), C26H37N7O19P3S, charge -5, SMILES CC(C)(COP(=O)([O-])OP(=O)([O-])OC[C@H]1O[C@@H](N2C=NC3=C2N=CN=C3N)[C@H](O)[C@@H]1OP(=O)([O-])[O-])[C@@H](O)C(=O)NCCC(=O)NCCSC(=O)CCCC(=O)[O-]
- 3-oxo-6-carboxyhexanoyl-CoA (MNXM2941; chebi:57350), C28H39N7O20P3S, charge -5, SMILES CC(C)(COP(=O)([O-])OP(=O)([O-])OC[C@H]1O[C@@H](N2C=NC3=C2N=CN=C3N)[C@H](O)[C@@H]1OP(=O)([O-])[O-])[C@@H](O)C(=O)NCCC(=O)NCCSC(=O)CC(=O)CCCC(=O)[O-]
- CoA (MNXM727276; chebi:57287), C21H32N7O16P3S, charge -4, SMILES CC(C)(COP(=O)([O-])OP(=O)([O-])OC[C@H]1O[C@@H](N2C=NC3=C2N=CN=C3N)[C@H](O)[C@@H]1OP(=O)([O-])[O-])[C@@H](O)C(=O)NCCC(=O)NCCS

The same reaction in each source database:
- BiGG: Acetyl-CoA + 5 H+ + Glutaryl-CoA mitochondria = Coenzyme A + 3-Oxopimeloyl-CoA
- KEGG: 3-Oxopimeloyl-CoA + CoA <=> Glutaryl-CoA + Acetyl-CoA
- MetaCyc: 3-oxopimeloyl-CoA + coenzyme A <=> glutaryl-CoA + acetyl-CoA
- ModelSEED: CoA + 3-Ketopimelyl-CoA = Acetyl-CoA + Glutaryl-CoA

Names: Oxopimelylcoa:glutarylcoa acyltransferase; 3-ketopimelyl-CoA thiolase; R05586; dicarboxylate 3oxoacyl-coa thiolase (c7:0); acetyl-CoA C-acyltransferase
EC numbers: 2.3.1; 2.3.1.-; 2.3.1.16 (acetyl-CoA C-acyltransferase)
Source identifiers: BiGG OGCOAAT, KEGG R05586, MetaCyc RXN-8032, ModelSEED rxn03866
MetaNetX MNXR188571
